# Myf5 (myogenic factor 5)

Organism: Mus musculus
Source: TRRUST v2
Content: regulatory links found by sentence-based text mining and checked by hand

Activated targets (9):
- Ccnd3 (cyclin D3): PMID 12105204
- Cdkn1a (cyclin dependent kinase inhibitor 1A): PMID 12105204
- Des (desmin): PMID 8062833
- Myf6 (myogenic factor 6): PMID 7852366
- Myod1 (myogenic differentiation 1): PMID 20978076
- Myog (myogenin): PMID 1659574
- Rb1 (RB transcriptional corepressor 1): PMID 12105204
- Sp7 (Sp7 transcription factor 7): PMID 18372333
- Trp73 (transformation related protein 73): PMID 16007124

Targets, direction not stated (1):
- Myh7b (myosin, heavy chain 7B, cardiac muscle, beta): PMID 22638570
